Proposed metabolic pathway for glucose by anaerobic fungi co-cultured with methanogens
Interactions between Anaerobic Fungi and Methanogens in the Rumen and Their Biotechnological Potential in Biogas Production from Lignocellulosic Materials. Yuqi Li, et al. Microorganisms. 2021 Jan;9(1):190. PMC7830786, Figure 3

Proposed metabolic pathway for glucose by anaerobic fungi co-cultured with methanogens. The red and green arrows indicate stimulated and inhibited pathways. The proposed metabolites are indicated in italics. AC, aconitase; ACH, acetyl-CoA hydrolase; ADH, alkoholdehydrogenase; CS, citrate synthase; E, enolase; F, fumarase; FBA, fructosebisphosphate aldolase; FDH, formate dehydrogenase; FR, fumarate reductase; GAPDH, glyceraldehyde-3-phosphate dehydrogenase; GPI, glucose-6-phosphate isomerase; HK, hexokinase; ICD, isocitrate dehydrogenase; LDH, lactatedehydrogenase; MCR, methyl coenzyme-M reductase; MDH, malate dehydrogenase; ME, malic enzyme; NADHD, NADH dehydrogenase; SCS, succinyl-CoA synthetase; TPI, triosephosphate isomerase; XK, xylulokinase; XI, xylose isomerase; PFK, phosphofructokinase; PFL, pyruvate formate lyase; PGK, 3-phosphoglycerate kinase; PGM, phosphoglucomutase; PK, pyruvate kinase; PEPCK, phosphoenolpyruvate carboxykinase.
